O-phospho-L-homoserine:L-cysteine S-(3-amino-3-carboxypropyl)transferase
KEGG reaction R13363

[Equation]
O-Phospho-L-homoserine + L-Cysteine <=> L-Cystathionine + Orthophosphate

[Compounds]
* Orthophosphate (C00009, H3PO4)
* L-Cysteine (C00097, C3H7NO2S)
* O-Phospho-L-homoserine (C01102, C4H10NO6P)
* L-Cystathionine (C02291, C7H14N2O4S)

[Pathways]
* Cysteine and methionine metabolism (map00270)
* Metabolic pathways (map01100)
* Biosynthesis of secondary metabolites (map01110)

[Enzymes]
* plant cystathionine gamma-synthase (EC 2.5.1.160)

[Orthologs]
* plant cystathionine gamma-synthase (CGS1, K27857): Arabidopsis AT1G33320, MTO1
